Curated chemical-gene interactions, Comparative Toxicogenomics Database
Organism: Mus musculus

The compound results in increased expression of mRNA:
- Bax, Casp3 (PMID 16886631)
- Gdf15 (PMID 18076062)

The compound results in decreased expression of protein:
- Bax, Bid (PMID 16886631)

The compound results in increased activity of protein:
- Casp3, Casp8 (PMID 16886631)

The compound affects the activity of protein:
- Cdkn1a, Rb1 (PMID 15694660)

The compound affects the cleavage of protein:
- App (PMID 14690522)

The compound results in increased cleavage of protein:
- Parp1 (PMID 16886631)

The compound binds to protein:
- Ptgdr2 (PMID 15563582)

Interactions in context:
- [the compound binds to PTGDR2 protein] which results in decreased abundance of Cyclic AMP (PMID 15563582)
- the compound inhibits the reaction [Prostaglandin D2 binds to PTGDR2 protein] (PMID 15563582)

Effects on cell and tissue processes:
- the compound results in decreased cell population proliferation, in NIH 3T3 Cells (PMID 11844707)

Compound: sulindac sulfide (MeSH C025462)
